Pathway figure: Mechanistic map of signaling pathways associated with NPs for liver cancer treatment
Paper: Therapeutic Effects of Natural Products on Liver Cancer and Their Potential Mechanisms. Jinhong Guo, et al. Nutrients. 2024 Jun;16(11). PMC11174683, F3
Text mining of the figure suggests these Homo sapiens genes: JAK2, STAT3, MST1, H19, CTNNB1, PCNA, ETV5, GBP3, MTOR, AXIN2, BAX, CCND1, CD44, CDH1, SHH

Caption: Mechanistic map of signaling pathways associated with NPs for liver cancer treatment. H19, long non-coding RNA H19; EMT, epithelial–mesenchymal transition
